Kinetic measurements of one enzymatic reaction
Homo sapiens: 2-hydroxy-dATP diphosphatase (EC 3.6.1.56), NUDT1 (P36639). Source: The oxidized forms of dATP are substrates for the human MutT homologue, the hMTH1 protein (PMID 10373420).
  forward direction; rate law Michaelis-Menten; recombinant; pH 8, 30 °C; Km(8-hydroxy-dGTP) 1.52e-05 M, kcat 12.3 s^-1, concentration(8-hydroxy-dGTP) 1e-06 to 2e-05 M, concentration(unknown compound) 1e-09 M, kcat/Km(8-hydroxy-dGTP) 8.1e+05 M^-1 s^-1
  forward direction; rate law Michaelis-Menten; recombinant; pH 7.2, 30 °C; concentration(unknown compound) 1e-09 M, kcat/Km(8-hydroxy-dGTP) 1.6e+05 M^-1 s^-1, concentration(8-hydroxy-dGTP) 1e-06 to 2e-05 M, kcat 2.1 s^-1, Km(8-hydroxy-dGTP) 1.28e-05 M
  forward direction; inhibited by 8-hydroxy-dGDP; rate law Competitive inhibition; recombinant; pH 8, 30 °C; Ki(8-hydroxy-dGDP) 5.1e-07 M, concentration(8-hydroxy-dGTP) 1e-06 to 1e-05 M, concentration(unknown compound) 1e-09 M, concentration(8-hydroxy-dGDP) 0 to 5e-07 M
  forward direction; inhibited by 2-hydroxy-dADP; rate law Competitive inhibition; recombinant; pH 8, 30 °C; concentration(8-hydroxy-dGTP) 1e-06 to 1e-05 M, concentration(2-hydroxy-dADP) 0 to 5e-07 M, concentration(unknown compound) 1e-09 M, Ki(2-hydroxy-dADP) 2e-07 M
  forward direction; inhibited by 2-hydroxy-dATP; rate law Competitive inhibition; recombinant; pH 8, 30 °C; Ki(2-hydroxy-dATP) 9.7e-06 M, concentration(8-hydroxy-dGTP) 1e-06 to 1e-05 M, concentration(unknown compound) 1e-09 M, concentration(2-hydroxy-dATP) 0 to 5e-07 M

Reaction: H2O + 8-hydroxy-dGTP <-> Diphosphate + 8-hydroxy-dGMP (SABIO-RK)